Enzyme: phenylpyruvate tautomerase
EC 5.3.2.1
Class: Isomerases > Intramolecular oxidoreductases > Interconverting keto- and enol-groups
Systematic name: phenylpyruvate keto---enol-isomerase
Also called: phenylpyruvic keto-enol isomerase

Reaction:
  keto-phenylpyruvate = enol-phenylpyruvate

Reactions in KEGG:
  3-(4-Hydroxyphenyl)pyruvate <=> 2-Hydroxy-3-(4-hydroxyphenyl)propenoate (R03342)
  Phenylpyruvate <=> 2-Hydroxy-3-phenylpropenoate (R01378)

Substrates:
  keto-phenylpyruvate

Products:
  enol-phenylpyruvate

Pathways:
  Tyrosine metabolism (map00350)
  Phenylalanine metabolism (map00360)
  Metabolic pathways (map01100)

Comment:
  Also acts on other arylpyruvates.

Orthologs:
  phenylpyruvate tautomerase (MIF, K07253): human MIF; Arabidopsis AT5G57170

History:
  EC 5.3.2.1 created 1961

References:
  Blasi F et al. Thyroidal phenylpyruvate tautomerase. Isolation and characterization. J Biol Chem 244:4864-70 (1969) PMID:5824560
  Knox WE. p-Hydroxyphenylpyruvate enol-keto tautomerase. Methods Enzymol 2:289-295 (1955)
  KNOX WE and PITT BM. Enzymic catalysis of the keto-enol tautomerization of phenylpyruvic acids. J Biol Chem 225:675-88 (1957) PMID:13416270
